# Zeatin
KEGG compound C00371
Also called: N6-(4-Hydroxyisopentenyl)adenine; (E)-2-Methyl-4-(1H-purin-6-ylamino)but-2-en-1-ol; trans-Zeatin

Properties
- Formula: C10H13N5O
- Exact mass: 219.1120
- Mol weight: 219.24

Reactions
- UDP-glucose + Zeatin <=> UDP + O-beta-D-Glucosylzeatin (R02118, EC 2.4.1.203)
- UDP-D-xylose + Zeatin <=> UDP + O-beta-D-Xylosylzeatin (R02119, EC 2.4.2.40)
- O-Acetyl-L-serine + Zeatin <=> Lupinate + Acetate (R03133, EC 2.5.1.50)
- Dihydrozeatin + NADP+ <=> Zeatin + NADPH + H+ (R05702, EC 1.3.1.69)
- N6-(Delta2-Isopentenyl)-adenine + [Reduced NADPH---hemoprotein reductase] + Oxygen <=> Zeatin + [Oxidized NADPH---hemoprotein reductase] + H2O (R08068)
- trans-Zeatin riboside + H2O <=> Zeatin + D-Ribose (R08073)
- Zeatin + UDP-glucose <=> trans-Zeatin-7-beta-D-glucoside + UDP (R08075, EC 2.4.1.-)

Pathways
- Zeatin biosynthesis (map00908)
- Biosynthesis of plant secondary metabolites (map01060)
- Biosynthesis of plant hormones (map01070)
- Metabolic pathways (map01100)
- Biosynthesis of secondary metabolites (map01110)
- Plant hormone signal transduction (map04075)

Classification
- Secondary metabolites in pathway maps [br08011.html] > Biosynthetic pathways and modules of secondary metabolites

Cross-references
- CAS: 1637-39-4
- PubChem: 3661
- KNApSAcK: C00000091
- PDB-CCD: ZEA[PDBj]
- NIKKAJI: J7.540J
